Tricarboxylic acid cycle in Leptospira borgpetersenii serovar Hardjo-bovis (strain JB197)

Class: Carbohydrate metabolism

Sub-pathway: succinate from succinyl-CoA (ligase route)
Step 1 of 1: Succinate--CoA ligase [ADP-forming] subunit beta, gene sucC (LBJ_2273), UniProt Q04QS3, EC 6.2.1.5
  succinyl-CoA + ADP + phosphate => succinate + ATP + CoA [RHEA:17661]
  succinyl-CoA + GDP + phosphate => GTP + succinate + CoA [RHEA:22120]
  Cofactors: Mg(2+)
  Function: Succinyl-CoA synthetase functions in the citric acid cycle (TCA), coupling the hydrolysis of succinyl-CoA to the synthesis of either ATP or GTP and thus represents the only step of substrate-level phosphorylation in the TCA. The beta subunit provides nucleotide specificity of the enzyme and binds the substrate succinate, while the binding sites for coenzyme A and phosphate are found in the alpha subunit.
  Evidence for the pathway: by sequence model
